The role of MIF in CS-induced activation of the ASK1–p38–XOR pathway
Macrophage Migration Inhibitory Factor: A Novel Inhibitor of Apoptosis Signal-Regulating Kinase 1–p38–Xanthine Oxidoreductase–Dependent Cigarette Smoke–Induced Apoptosis. Jonathan Fallica, et al. Am J Respir Cell Mol Biol. 2016 Apr;54(4):504-514. PMC4821049, F7

The role of MIF in CS-induced activation of the ASK1–p38–XOR pathway. Acute CS exposure resulted in increased MIF expression (Figure E1) (, ). This functions, in part, to antagonize CS-induced ASK1–p38–XOR activation and resulting ROS, p53 expression, and EndoC apoptosis. Chronic CS is associated with loss of MIF (, ). Activation of XOR, p38, and ASK1 are also increased in human and murine CS-induced lung disease, as we show here and as others have shown previously (, , ). When MIF is lost, we postulate that the ASK1–p38–XOR pathway is hyperactivated, resulting in increased EndoC apoptosis and emphysematous tissue destruction. ATM, ataxia telangiectasia mutated kinase.

Text mining of the figure suggests these Homo sapiens genes: MIF, AMH, S100A8, S100A9, MAP3K5, CRK, MAPK14, MAPK1, AIMP2, GRAP2, AHSA1, POLDIP2, MAPK11, MAPK12, MAPK13, XDH, ATM, TP53, TP63, TP73
